A KEGG reference pathway (all organisms)

[Interactions and regulation]
* Tetrahydrobiopterin is linked to NOS3 (relation type not given).
* NOS3 activates Nitric oxide.
* Heparan sulfate/Chondroitin sulfate/Hyaluronate binds GPC1 group (GPC1, SDC1, SDC2, SDC4).
* GPC1 group indirectly activates the complex of NOS3 + CAV1/CAV2/CAV3 + CALM + HSP90A/HSP90B.
* Calcium cation indirectly activates NOS3.
* KLHL19 dissociates from NFE2L2.
* NFE2L2 induces expression of HMOX1, GST/GSTP, NQO1, SQSTM1, TXN, NOS3, NPPC, argG, THBD and PLAT.
* PECAM1 indirectly activates PIK3CA_B_D/PIK3R1_2_3.
* PIK3CA_B_D/PIK3R1_2_3 indirectly activates AKT and ITGA2B/ITGAV/ITGB3.
* AKT activates NOS3 by phosphorylation.
* ITGA2B/ITGAV/ITGB3 activates SRC.
* SRC activates PTK2 by phosphorylation.
* PTK2 indirectly activates AKT.
* PTK2 activates ARHGEF2.
* ARHGEF2 activates RHOA.
* RHOA activates ACTB_G1.
* The complex of CDH5 + KDR + CTNNB1 indirectly activates PRKAA and PIK3CA_B_D/PIK3R1_2_3.
* MAP2K5 activates MAPK7 by phosphorylation.
* MAPK7 activates NFE2L2 by phosphorylation.
* MEF2A/MEF2C induces expression of KLF2.
* KLF2 induces expression of HMOX1, GST/GSTP, NQO1, SQSTM1, TXN, NOS3, NPPC, argG, THBD and PLAT.
* KLF2 binds NFKB1/RELA.
* NFKB1/RELA induces expression of MMP2/MMP9, CTSL, CCL2, VCAM1, ICAM1, SELE, TNF, IL1A/IL1B, IFNG, PDGFA/PDGFB, EDN1 and VEGFA.
* NFE2L2 indirectly activates DUSP1.
* DUSP1 inhibits JNK and P38 by phosphorylation.
* P38 activates FOS/JUN by phosphorylation.
* FOS/JUN induces expression of MMP2/MMP9, CTSL, CCL2, VCAM1, ICAM1, SELE, TNF, IL1A/IL1B, IFNG, PDGFA/PDGFB, EDN1 and VEGFA.
* JNK activates FOS/JUN by phosphorylation.
* The complex of CDH5 + PECAM1 + KDR indirectly activates ITGAV/ITGB3.
* ITGAV/ITGB3 indirectly activates NFKB1/RELA.
* TNFRSF1A indirectly activates MAP3K7 and MAP3K5.
* MAP3K7 activates IKBKG/IKBKA/IKBKB by phosphorylation.
* IKBKG/IKBKA/IKBKB indirectly activates NFKB1/RELA.
* MAP3K5 activates MAP2K4/MAP2K7 and MKK3/MAP2K4/MAP2K6 by phosphorylation.
* MKK3/MAP2K4/MAP2K6 activates P38 by phosphorylation.
* MAP2K4/MAP2K7 activates JNK by phosphorylation.
* IL1R1/IL1R2 indirectly activates MAP3K7 and MAP3K5.
* TP53 binds SUMO.
* BMP4 activates BMPR2 group (BMPR2, ACVR2A, ACVR2B, ACVR1, BMPR1A, BMPR1B).
* BMPR2 group indirectly activates the complex of NOX1 + CYBA + NCF1 + NCF2 + RAC1/RAC2/RAC3.
* The complex of NOX1 + CYBA + NCF1 + NCF2 + RAC1/RAC2/RAC3 indirectly activates Superoxide.
* Peroxynitrite indirectly activates PRKCZ.
* PRKCZ inhibits MAPK7 by phosphorylation.
* PRKCZ binds PIAS4.
* The complex of PIAS4 + PRKCZ activates the complex of TP53 + SUMO.
* TP53 indirectly inhibits BCL2.

[Orthologs on the map]
* NAD(P)H dehydrogenase (quinone) (NQO1, K00355) [EC 1.6.5.2]: human NQO1
* heme oxygenase 1 (HMOX1, K00510) [EC 1.14.14.18]: human HMOX1, HMOX2
* glutathione S-transferase (GST, gst, K00799) [EC 2.5.1.18]: human GSTO2, GSTA5, GSTT4, GSTA1, GSTA2, GSTA3, GSTA4, GSTM1, GSTM2, GSTM3, GSTM4, GSTM5, GSTP1, GSTT1, GSTT2, MGST1, MGST2, MGST3, GSTT2B, GSTO1; budding yeast GTT1, URE2; E. coli gstB, gstA, yfcF
* phosphatidylinositol-4,5-bisphosphate 3-kinase catalytic subunit alpha/beta/delta (PIK3CA_B_D, K00922) [EC 2.7.1.153]: human PIK3CA, PIK3CB, PIK3CD, PIK3CG
* tissue plasminogen activator (PLAT, K01343) [EC 3.4.21.68]: human PLAT
* cathepsin L (CTSL, K01365) [EC 3.4.22.15]: human CTSL
* matrix metalloproteinase-2 (gelatinase A) (MMP2, K01398) [EC 3.4.24.24]: human MMP2
* matrix metalloproteinase-9 (gelatinase B) (MMP9, K01403) [EC 3.4.24.35]: human MMP9
* argininosuccinate synthase (argG, ASS1, K01940) [EC 6.3.4.5]: human ASS1; budding yeast ARG1; E. coli argG
* catenin beta 1 (CTNNB1, K02105): human CTNNB1
* apoptosis regulator Bcl-2 (BCL2, K02161): human BCL2
* calmodulin (CALM, K02183): human CALML6, CALML5, CALM1, CALM2, CALM3, CALML3, CALML4; budding yeast CMD1
* nuclear factor NF-kappa-B p105 subunit (NFKB1, K02580): human NFKB1
* phosphoinositide-3-kinase regulatory subunit alpha/beta/delta (PIK3R1_2_3, K02649): human P3R3URF-PIK3R3, PIK3R5, PIK3R1, PIK3R2, PIK3R3
* tumor necrosis factor superfamily, member 2 (TNF, TNFA, K03156): human TNF
* tumor necrosis factor receptor superfamily member 1A (TNFRSF1A, TNFR1, K03158): human TNFRSF1A
* thioredoxin (TXN, trxA, K03671): human TXN2, TXN; budding yeast TRX3, TRX2, TRX1; E. coli trxA
* thrombomodulin (THBD, CD141, K03907): human THBD
* molecular chaperone HtpG (HSP90A, htpG, K04079): human HSP90AA1, HSP90AB1; budding yeast HSC82, HSP82; E. coli htpG
* platelet-derived growth factor subunit A (PDGFA, K04359): human PDGFA, PDGFB
* proto-oncogene protein c-fos (FOS, K04379): human FOS
* interleukin 1 alpha (IL1A, K04383): human IL1A
* interleukin 1 receptor type I (IL1R1, CD121a, K04386): human IL1R1
* interleukin 1 receptor type II (IL1R2, CD121b, K04387): human IL1R2
* Ras-related C3 botulinum toxin substrate 1 (RAC1, K04392): human RAC1
* mitogen-activated protein kinase kinase kinase 5 (MAP3K5, ASK1, K04426) [EC 2.7.11.25]: human MAP3K5
* mitogen-activated protein kinase kinase kinase 7 (MAP3K7, TAK1, K04427) [EC 2.7.11.25]: human MAP3K7
* mitogen-activated protein kinase kinase 4 (MAP2K4, MKK4, K04430) [EC 2.7.12.2]: human MAP2K4
* mitogen-activated protein kinase kinase 7 (MAP2K7, MKK7, K04431) [EC 2.7.12.2]: human MAP2K7
* mitogen-activated protein kinase kinase 6 (MAP2K6, MKK6, K04433) [EC 2.7.12.2]: human MAP2K6
* mitogen-activated protein kinase 8/9/10 (c-Jun N-terminal kinase) (JNK, K04440) [EC 2.7.11.24]: human MAPK8, MAPK9, MAPK10
* p38 MAP kinase (P38, K04441) [EC 2.7.11.24]: human MAPK14, MAPK11, MAPK13, MAPK12; budding yeast HOG1
* transcription factor AP-1 (JUN, K04448): human JUN
* tumor protein p53 (TP53, P53, K04451): human TP53
* MADS-box transcription enhancer factor 2C (MEF2C, K04454): human MEF2C
* RAC serine/threonine-protein kinase (AKT, K04456) [EC 2.7.11.1]: human AKT3, AKT1, AKT2
* mitogen-activated protein kinase kinase 5 (MAP2K5, MEK5, K04463) [EC 2.7.12.2]: human MAP2K5
* mitogen-activated protein kinase 7 (MAPK7, K04464) [EC 2.7.11.24]: human MAPK7; budding yeast SLT2
* inhibitor of nuclear factor kappa-B kinase subunit alpha (IKBKA, IKKA, K04467) [EC 2.7.11.10]: human CHUK
* Ras homolog gene family, member A (RHOA, K04513): human RHOA; budding yeast RHO1
* interleukin 1 beta (IL1B, K04519): human IL1B
* bone morphogenetic protein 4 (BMP4, K04662): human BMP2, BMP4
* activin receptor type-2A (ACVR2A, K04670) [EC 2.7.11.30]: human ACVR2A
* bone morphogenetic protein receptor type-2 (BMPR2, K04671) [EC 2.7.11.30]: human BMPR2
* bone morphogenetic protein receptor type-1A (BMPR1A, ALK3, K04673) [EC 2.7.11.30]: human BMPR1A
* activin receptor type-1 (ACVR1, ALK2, K04675) [EC 2.7.11.30]: human ACVR1
* interferon gamma (IFNG, K04687): human IFNG
* transcription factor p65 (RELA, K04735): human RELA
* transient receptor potential cation channel subfamily V member 4 (TRPV4, K04973): human TRPV4
* kinase insert domain protein receptor (KDR, VEGFR2, K05098) [EC 2.7.10.1]: human KDR
* vascular endothelial growth factor A (VEGFA, K05448): human VEGFA
* nuclear factor erythroid 2-related factor 2 (NFE2L2, NRF2, K05638): human NFE2L2
* actin beta/gamma 1 (ACTB_G1, K05692): human ACTB, ACTG1
* tyrosine-protein kinase Src (SRC, K05704) [EC 2.7.10.2]: human SRC
* focal adhesion kinase 1 (PTK2, FAK, K05725) [EC 2.7.10.2]: human PTK2
* syndecan 1 (SDC1, CD138, K06257): human SDC1
* caveolin 1 (CAV1, K06278): human CAV1
* platelet/endothelial cell adhesion molecule (PECAM1, CD31, K06471): human PECAM1
* integrin alpha 2B (ITGA2B, CD41, K06476): human ITGA2B
* integrin alpha V (ITGAV, CD51, K06487): human ITGAV
* intercellular adhesion molecule 1 (ICAM1, CD54, K06490): human ICAM1
* integrin beta 3 (ITGB3, CD61, K06493): human ITGB3
* selectin, endothelial cell (SELE, CD62E, K06494): human SELE
* vascular cell adhesion molecule 1 (VCAM1, CD106, K06527): human VCAM1
* cadherin 5, type 2, VE-cadherin (CDH5, CD144, K06533): human CDH5
* 5'-AMP-activated protein kinase, catalytic alpha subunit (PRKAA, AMPK, K07198) [EC 2.7.11.31]: human PRKAA1, PRKAA2
* inhibitor of nuclear factor kappa-B kinase subunit beta (IKBKB, IKKB, K07209) [EC 2.7.11.10]: human IKBKB
* inhibitor of nuclear factor kappa-B kinase subunit gamma (IKBKG, IKKG, K07210): human IKBKG
* Ras-related C3 botulinum toxin substrate 2 (RAC2, K07860): human RAC2
* Ras-related C3 botulinum toxin substrate 3 (RAC3, K07861): human RAC3
* NADPH oxidase 1 (NOX1, MOX1, K08008): human CYBB, NOX1, NOX3
* cytochrome b-245, alpha polypeptide (CYBA, P22PHOX, K08009): human CYBA
* neutrophil cytosolic factor 2 (NCF2, P67PHOX, K08010): human NCF2
* neutrophil cytosolic factor 1 (NCF1, P47PHOX, K08011): human NCF1
* glypican 1 (GPC1, K08107): human GPC1
* MADS-box transcription enhancer factor 2A (MEF2A, K09260): human MEF2A
* heat shock protein 90kDa beta (HSP90B, TRA1, K09487): human HSP90B1
* kelch-like protein 19 (KLHL19, KEAP1, K10456): human KEAP1
* small ubiquitin-related modifier (SUMO, SMT3, K12160): human SUMO4, SUMO3, SUMO2, SUMO1
* natriuretic peptide C (NPPC, K12336): human NPPC
* Rho guanine nucleotide exchange factor 2 (ARHGEF2, GEF-H1, K12791): human ARHGEF2
* caveolin 2 (CAV2, K12958): human CAV2
* caveolin 3 (CAV3, K12959): human CAV3
* nitric-oxide synthase, endothelial (NOS3, K13242) [EC 1.14.13.39]: human NOS3
* bone morphogenetic protein receptor type-1B (BMPR1B, ALK6, K13578) [EC 2.7.11.30]: human BMPR1B
* activin receptor type-2B (ACVR2B, K13596) [EC 2.7.11.30]: human ACVR2B
* sequestosome 1 (SQSTM1, K14381): human SQSTM1
* C-C motif chemokine 2 (CCL2, MCP1, K14624): human CCL2
* E3 SUMO-protein ligase PIAS4 (PIAS4, K16065) [EC 2.3.2.27]: human PIAS4
* syndecan 2 (SDC2, CD362, K16336): human SDC2
* syndecan 4 (SDC4, K16338): human SDC4
* endothelin-1 (EDN1, K16366): human EDN1
* microRNA 10 (MIR10, K16864): human MIR10A, MIR10B
* platelet-derived growth factor subunit B (PDGFB, K17386): human PDGFB
* krueppel-like factor 2 (KLF2, K17845): human KLF2
* atypical protein kinase C zeta type (PRKCZ, K18952) [EC 2.7.11.13]: human PRKCZ
* mitogen-activated protein kinase kinase 3 (MKK3, K20607) [EC 2.7.12.2]
* dual specificity protein phosphatase 1 (DUSP1, K21278) [EC 3.1.3.16, 3.1.3.48]: human DUSP1
* glutathione S-transferase P (GSTP, K23790) [EC 2.5.1.18]: human GSTP1

[Compounds]
* Calcium cation (C00076)
* Tetrahydrobiopterin (C00272)
* Hyaluronate (C00518)
* Nitric oxide (C00533)
* Chondroitin sulfate (C00607)
* Superoxide (C00704)
* Heparan sulfate (C00925)
* Peroxynitrite (C16845)

Name of this pathway: Fluid shear stress and atherosclerosis
KEGG reference pathway map05418
Class: Human Diseases > Cardiovascular disease

Shear stress represents the frictional force that the flow of blood exerts at the endothelial surface of the vessel wall and plays a central role in vascular biology and contributes to the progress of atherosclerosis. Sustained laminar flow with high shear stress upregulates expressions of endothelial cell (EC) genes and proteins that are protective against atherosclerosis. The key shear stress-induced transcription factors that govern the expression of these genes are Kruppel-like factor 2 (KLF2) and nuclear factor erythroid 2-like 2 (Nrf2). On the other hand, disturbed flow with associated reciprocating, low shear stress generally upregulates the EC genes and proteins that promote oxidative and inflammatory states in the artery wall, resulting in atherogenesis. Important transcriptional events that reflect this condition of ECs in disturbed flow include the activation of activator protein 1 (AP-1) and nuclear factor kappaB (NF-kappaB).

[Related pathways]
* MAPK signaling pathway (map04010)
* NF-kappa B signaling pathway (map04064)
* PI3K-Akt signaling pathway (map04151)
* Apoptosis (map04210)
* Vascular smooth muscle contraction (map04270)
* Focal adhesion (map04510)
* Cell adhesion molecule (CAM) interaction (map04514)
* Leukocyte transendothelial migration (map04670)

[References]
* Nigro P et al. Flow shear stress and atherosclerosis: a matter of site specificity. Antioxid Redox Signal 15:1405-14 (2011) doi:10.1089/ars.2010.3679
* McSweeney SR et al. Nrf2 as an Endothelial Mechanosensitive Transcription Factor: Going With the Flow. Hypertension 67:20-9 (2016) doi:10.1161/HYPERTENSIONAHA.115.06146
* Heo KS et al. Disturbed-flow-mediated vascular reactive oxygen species induce endothelial dysfunction. Circ J 75:2722-30 (2011) doi:10.1253/circj.CJ-11-1124
* Wild J et al. Rubbing salt into wounded endothelium: sodium potentiates proatherogenic effects of TNF-alpha under non-uniform shear stress. Thromb Haemost 112:183-95 (2014) doi:10.1160/TH13-11-0908
* Noguchi N and Jo H. Redox going with vascular shear stress. Antioxid Redox Signal 15:1367-8 (2011) doi:10.1089/ars.2011.4011
* Li X et al. Shear stress in atherosclerotic plaque determination. DNA Cell Biol 33:830-8 (2014) doi:10.1089/dna.2014.2480
* Chatzizisis YS et al. Role of endothelial shear stress in the natural history of coronary atherosclerosis and vascular remodeling: molecular, cellular, and vascular behavior. J Am Coll Cardiol 49:2379-93 (2007) doi:10.1016/j.jacc.2007.02.059
* Lu D and Kassab GS. Role of shear stress and stretch in vascular mechanobiology. J R Soc Interface 8:1379-85 (2011) doi:10.1098/rsif.2011.0177
* Givens C and Tzima E. Endothelial Mechanosignaling: Does One Sensor Fit All? Antioxid Redox Signal 25:373-88 (2016) doi:10.1089/ars.2015.6493
* Paravicini TM and Touyz RM. Redox signaling in hypertension. Cardiovasc Res 71:247-58 (2006) doi:10.1016/j.cardiores.2006.05.001
* Boon RA and Horrevoets AJ. Key transcriptional regulators of the vasoprotective effects of shear stress. Hamostaseologie 29:39-40, 41-3 (2009)
* Bryan MT et al. Mechanoresponsive networks controlling vascular inflammation. Arterioscler Thromb Vasc Biol 34:2199-205 (2014) doi:10.1161/ATVBAHA.114.303424
* Brown AJ et al. Role of biomechanical forces in the natural history of coronary atherosclerosis. Nat Rev Cardiol 13:210-20 (2016) doi:10.1038/nrcardio.2015.203
* Zhou J et al. Shear stress-initiated signaling and its regulation of endothelial function. Arterioscler Thromb Vasc Biol 34:2191-8 (2014) doi:10.1161/ATVBAHA.114.303422
* Liu HB et al. Mechanosensitive properties in the endothelium and their roles in the regulation of endothelial function. J Cardiovasc Pharmacol 61:461-70 (2013) doi:10.1097/FJC.0b013e31828c0933
* Boon RA et al. KLF2-induced actin shear fibers control both alignment to flow and JNK signaling in vascular endothelium. Blood 115:2533-42 (2010) doi:10.1182/blood-2009-06-228726
* Whyte JJ and Laughlin MH. The effects of acute and chronic exercise on the vasculature. Acta Physiol (Oxf) 199:441-50 (2010) doi:10.1111/j.1748-1716.2010.02127.x
* Quillon A et al. Endothelium microenvironment sensing leading to nitric oxide mediated vasodilation: a review of nervous and biomechanical signals. Nitric Oxide 45:20-6 (2015) doi:10.1016/j.niox.2015.01.006
* Sorescu GP et al. Bone morphogenic protein 4 produced in endothelial cells by oscillatory shear stress induces monocyte adhesion by stimulating reactive oxygen species production from a nox1-based NADPH oxidase. Circ Res 95:773-9 (2004) doi:10.1161/01.RES.0000145728.22878.45
* Hopkins PN. Molecular biology of atherosclerosis. Physiol Rev 93:1317-542 (2013) doi:10.1152/physrev.00004.2012
* Johnson BD et al. Mechanotransduction of shear in the endothelium: basic studies and clinical implications. Vasc Med 16:365-77 (2011) doi:10.1177/1358863X11422109
* Hu LS et al. Current concepts on the role of nitric oxide in portal hypertension. World J Gastroenterol 19:1707-17 (2013) doi:10.3748/wjg.v19.i11.1707
* Collins C et al. Localized tensional forces on PECAM-1 elicit a global mechanotransduction response via the integrin-RhoA pathway. Curr Biol 22:2087-94 (2012) doi:10.1016/j.cub.2012.08.051
* Conway DE and Schwartz MA. Flow-dependent cellular mechanotransduction in atherosclerosis. J Cell Sci 126:5101-9 (2013) doi:10.1242/jcs.138313
* Chen J et al. alphavbeta3 Integrins Mediate Flow-Induced NF-kappaB Activation, Proinflammatory Gene Expression, and Early Atherogenic Inflammation. Am J Pathol 185:2575-89 (2015) doi:10.1016/j.ajpath.2015.05.013
* Nigro P et al. PKCzeta decreases eNOS protein stability via inhibitory phosphorylation of ERK5. Blood 116:1971-9 (2010) doi:10.1182/blood-2010-02-269134
* PubMed ids linked to this entry: 15388638, 16765337, 17599600, 19151844, 20032497, 20353494, 20538799, 21050140, 21457103, 21733876, 22003002, 22076424, 23084990, 23429585, 23555159, 23899566, 24190880, 24573382, 24876354, 24947523, 25165867, 25638487, 26212910, 26597822, 26822720, 27027326
